Permethrin degradation pathway (EAWAG Biocatalysis/Biodegradation Database)

Permethrin is a synthetic insecticide of the pyrethroid family. Pyrethroids are derived from botanical pyrethrins. Approximately 2 million pounds of permethrin are applied annually for agricultural, residential, and public health use in the United States (US EPA, 2009). Like other pyrethroid insecticides, permethrin has a higher insect to mammal ratio of toxicity than organochlorine or organophosphate insecticides (Laffin et al., 2010).
Permethrin biodegradation begins with ester hydrolysis (Maloney et al., 1988), an initial step widespread in pyrethroid metabolism, to produce 3-phenoxybenzyl alcohol and the side chain carboxylate. 3-Phenoxybenzyl alcohol is oxidized to 3-phenoxybenzoate, a major intermediate in pyrethroid insecticide metabolism. It then undergoes angular 1,6 dioxygenation by phenoxybenzoate dioxygenase. The resulting dihydrodiol spontaneously cleaves its ether to produce phenol and 3,4-dihydroxybenzoate (Halden et al., 2000). The other product of the initial esterase hydrolysis, 3-(2,2-dichloroethenyl)-2,2-dimethylcyclopropanecarboxylate, is mineralized to CO2, but the pathway and organisms that perform these steps are not known (Jordan et al., 1982).

Reactions in order from the starting compound:
1. pyrethroid hydrolase (EC 3.1.1.88): Permethrin + H2O => 3-Phenoxylbenzyl alcohol + (1RS)-cis,trans-3-(2,2-Dicholorovinyl)-2,2-dimethylcyclopropanecarboxylate; rule bt0024: Ester to Alcohol + Carboxylate; reference: Maloney SE, Maule A, Smith AR. Appl Environ Microbiol (1993) 59(7): 2007-13.
2. 3-phenoxybenzylalcohol dehydrogenase (EC 1.1.-.-): 3-Phenoxylbenzyl alcohol => 3-Phenoxybenzaldehyde + 2e- + 2H+; rule bt0001: primary Alcohol to Aldehyde; reference: Maloney SE, Maule A, Smith AR. Appl Environ Microbiol (1988) 54(11): 2874-6.
3. no enzyme named: (1RS)-cis,trans-3-(2,2-Dicholorovinyl)-2,2-dimethylcyclopropanecarboxylate => Carbon Dioxide; reference: Jordan EG, Kaufman DD, Kayser AJ. J Environ Sci Health B (1982) 17(1): 1-17.
4. 3-phenoxybenzaldehyde dehydrogenase (EC 1.2.1.-): 3-Phenoxybenzaldehyde + OH- => 3-Phenoxybenzoate + 2H+ + 2e-; rule bt0003: Aldehyde to Carboxylate; reference: Maloney SE, Maule A, Smith AR. Appl Environ Microbiol (1988) 54(11): 2874-6.
5. phenoxybenzoate 1,2-dioxygenase (EC 1.14.12.-): 3-Phenoxybenzoate + NADH + H+ + O2 => Phenol + 3,4-Dihydroxybenzoate + NAD+; via [2,3-Dihydrodiol-3-Phenoxybenzoate]; rule bt0374: polynuclear Aromatic system to 1,2-dioxygenation and cleavage at connecting atom; reference: Wittich R-M, Schmidt S, Fortnagel P. FEMS Microbiology Letters, (1990) 67:157-160.
Shares reactions with the pathways: Cypermethrin.

Text map:
                                    Permethrin
                               Bacillus cereus SM3
                              Achromobacter sp. SM-2
     	                   Pseudomonas fluorescens SM-1
                               Klebsiella sp. ZD112
                               Sphingobium sp. JZ-2
                              Aspergillus niger ZD11
                                        |
                                        |
                                        | pyrethroid hydrolase
                                        |
                                        |
                                        v
             3-Phenoxybenzyl alcohol    +         3-(2,2-dichloroethenyl)-
                        |                   2,2-dimethylcyclopropanecarboxylate
                        |                                    |
                        | 3-phenoxybenzyl alcohol            v A
                        | dehydrogenase                      |
                        |                                    |
  from the              v                                    v
Cypermethrin->3-Phenoxybenzaldehyde                         CO2
  Pathway               |
                        |
                        | 3-phenoxybenzaldehyde
                        | dehydrogenase
                        |
                        v
                3-Phenoxybenzoate
                        |
                        |
                        | phenoxybenzoate
                        | 1,2-dioxygenase
                        |
                        v
  3,4-Dihydroxybenzoate + Phenol
            |               |
            |               |
            |               |
            |               |
            |               |
            v               v
          to the          to the
         Vanillin      Phenol Family
         Pathway         Pathway